Caption: Pattern recognition receptors (PRRs) induce specific immune responses by recognition of polysaccharides as pathogen‐associated molecular patterns. Polysaccharides interact with PRRs such as Toll‐like receptors (TLRs) and C‐type lectin‐like receptors (CLRs). TLRs are broadly classified based on their cellular localization, with TLR1, TLR2, TLR4, TLR5, and TLR6 expressed on the cell surface, while TLR3, TLR7, TLR8, and TLR9 are primarily localized to intracellular membranes. CLRs, including Dectin‐1, Dectin‐2, DC‐SIGN, Mincle, and the mannose receptor (MR), represent another major class of PRRs. Interactions between polysaccharides and these PRRs can trigger the activation of immune‐related signaling cascades, leading to the transcription of genes regulated by pathways such as NF‐κB, IRF3, and IRF7
Paper: Polysaccharide Adjuvants as Innate Immune Trainers: Bridging Pattern Recognition Receptor (PRR) Activation and Metabolic Reprogramming for Synthetic Vaccine Design. Jeong Hyun Moon, et al. Adv Sci (Weinh). 2025 Dec;12(48). PMC12752672, F2
Pathway figure: Pattern recognition receptors (PRRs) induce specific immune responses by recognition of polysaccharides as pathogen‐associated molecular patterns
